EPHA6 (Homo sapiens): relations recorded in PhosphoSitePlus

EPHA6 controls phosphorylation of GLO1 [PMID 34838714].